ELK1: pathway-derived functional interactions
Reactome functional interaction network. Organism: Homo sapiens.

- ELK1 acts on [expression control] CA9, CCT8, ERBB2, FUT4, MCL1, PBX1, PDGFB, PLAT, PSEN1, TNF, TWF2.
- ELK1 acts on and is acted on by [activation, expression control, same reaction] FOS.
- ELK1 acts on and is acted on by [expression control] EGR1.
- ELK1 inhibits (-) and is acted on by [activation, inhibition, shared input] MYOCD.
- ELK1 is acted on by [activation, catalysis, same complex, same reaction, shared input] MAPK1, MAPK3.
- ELK1 is acted on by [activation, same complex, same reaction, shared input] SRF.
- ELK1 is acted on by [activation, same reaction] JUN.
- ELK1 is acted on by [activation] PRKCA, PRKCB, RPS6KA3.
- ELK1 is acted on by [catalysis] MAPK11, MAPK15, MAPK6, MAPK7, MAPK8, MAPK9, SNCA.
- ELK1 is acted on by [expression control] BRCA1, NFKB1.
- ELK1 is functionally linked, without direction, to [same reaction] AREG, ARNT, BTC, CREB1, EGF, EGFR, EPAS1, EPGN, EREG, HBEGF, PTK2, RELA, TGFA.